Organism: Pichia angusta (Yeast) (Hansenula polymorpha)

Sub-pathway: (S)-malate from isocitrate
Step 2 of 2: Malate synthase, glyoxysomal, gene MAS, UniProt P21360, EC 2.3.3.9
  glyoxylate + acetyl-CoA + H2O = (S)-malate + CoA + H(+) [RHEA:18181]
  Cofactors: Mg(2+)
  Location: Glyoxysome

Pathway: glyoxylate cycle (carbohydrate metabolism) in Pichia angusta (Yeast) (Hansenula polymorpha).
